5-(4-ethylbenzylidene)-2-thioxothiazolidin-4-one
organism not stated, Comparative Toxicogenomics Database, MeSH C524814

Interactions in context:
- 5-(4-ethylbenzylidene)-2-thioxothiazolidin-4-one affects the folding of and results in decreased activity of [MYC protein binds to MAX protein] (PMID 26474287)
- 5-(4-ethylbenzylidene)-2-thioxothiazolidin-4-one inhibits the reaction [MYC protein binds to MAX protein] (PMID 26474287)
